SHH pathway in the (A) absence or (B) presence of the SHH ligand
Sonic Hedgehog signaling pathway in gynecological and genitourinary cancer (Review). Anna Kotulak-Chrząszcz, et al. Int J Mol Med. 2021 Jun;47(6):106. PMC8057295, F1

Overview of the SHH pathway in the (A) absence or (B) presence of the SHH ligand. Negative signaling regulators are presented in red and positive regulators in green. Transmembrane proteins are shown as rods or trails, SHH pathway elements and proteins forming complexes with them as ovals, kinases as rectangles and proteolytic proteins as hexagons. Yellow rectangles represent drugs inhibiting/blocking the specific cellular components. Activated proteins are surrounded by red borders. See main text for details. Ab, antibody; i, inhibitor; SHH, Sonic Hedgehog; PITCH1, pitched 1; SMO, smoothened, frizzled class receptor; Gpr161, G protein-coupled receptor 161; GSK-3β, glycogen synthase kinase 3β; PKA, protein kinase A; KIF7, kinesin family member 7 motor protein; CUL1, β-TrCP, β transducin repeat-containing protein; cullin 1; GRK2, G protein-coupled receptor kinase 2; HDAC, histone deacetylase.

Automatic matches of the figure's words to Homo sapiens gene names (unchecked): SHH, GPR161, PTCH1, KIF7, CUL1, SUFU, GSK3B, GLI2, GLI3, SMO, KIF3A, SPOP, CUL3, HHIP, GRK2, ULK3, GLI1, SMURF2, SMURF1
